Reactions of EC class 7.1.3 outside named pathways (BKMS-react)

- Na+-exporting diphosphatase (EC 7.1.3.2): diphosphate + H2O + Na+[side 1] = 2 phosphate + Na+[side 2]
   note: natural substrates
   ids: MetaCyc RXN-21066; BRENDA BR53326
- H+-exporting diphosphatase (EC 7.1.3.1): triphosphate + H2O = 3 phosphate
   note: natural substrates
   ids: BRENDA BS383385